A KEGG ortholog group

[Functional classification]
- KEGG Orthology (KO) > Brite Hierarchies > Protein families: genetic information processing > Spliceosome
- Spliceosome > Other splicing related proteins > Proteins involved in snRNP biogenesis > SMN complex factors

This ortholog is gem associated protein 2.
KEGG ortholog K13130
Symbol: GEMIN2, SIP1

[Genes in model organisms]
- Homo sapiens (human): GEMIN2
- Mus musculus (house mouse): Gemin2
- Drosophila melanogaster (fruit fly): Gem2
- Caenorhabditis elegans (nematode): smi-1
- Arabidopsis thaliana (thale cress): AT1G54380
- Rattus norvegicus (rat): Gemin2
- Danio rerio (zebrafish): gemin2
- Oryza sativa japonica (Japanese rice): 4350305

[References]
- Liu Q et al. The spinal muscular atrophy disease gene product, SMN, and its associated protein SIP1 are in a complex with spliceosomal snRNP proteins. Cell 90:1013-21 (1997) PMID:9323129
